Pathway figure: Targeted therapy in extranodal marginal zone lymphoma
Paper: Novel developments in the pathogenesis and diagnosis of extranodal marginal zone lymphoma. Max I. Schreuder, et al. J Hematop. 2017 Dec;10(3-4):91-107. PMC5712330, F5
Possible Homo sapiens genes, matched automatically to the figure's text: BCR, BIRC3, MALT1, MYD88, IRAK4, CARD11, TRAF6, BCL10, MTOR, TNFAIP3, MYC, IKZF1, IKZF3, FOXP1, BCL6, IRF4

Caption: Targeted therapy in extranodal marginal zone lymphoma. Rituximab targets CD20-positive B lymphoma cells, which results in anti-tumor effects related to complement-dependent cellular cytotoxicity and antibody-dependent cellular cytotoxicity. Upstream of the NF-κB pathway, different types of inhibitors may target key enzymes that are activated downstream of BCR signaling or affected by genetic alterations (BIRC3-MALT1 translocation, BCL10 and MYD88 mutations [*]). These include BTK inhibitor inbrutinib and MALT inhibitors. BCR stimulation also activates the PI3K/AKT/mTOR pathway that can be targeted by PI3K inhibitors and mTOR inhibitor everolimus. Activation of NF-κB itself, which may also result by loss of TNFAIP3 function due to gene deletions or mutations [*], can be blocked by bortezomib. Lenalidomide promotes degradation of IKZF1 and IKZF3, thereby downregulating the expression of MYC and IRF4. Transcription factors FOXP1 and BCL6, which are upregulated by genetic alterations (e.g., chromosomal translocations, promoter mutations), as well as other epigenetic regulators that require HDAC activity, can be blocked by the action of HDAC inhibitors
